Enzyme: WNK1
Species: Mus musculus
Database: iPTMnet
Note: the organism is that of the substrates

Substrates (phosphorylation sites) (2):
- Oxsr1 (oxidative-stress responsive 1): S325 (UniProt); PMID 21486947
- Nedd4l (neural precursor cell expressed, developmentally down-regulated gene 4-like): S371 (UniProt); PMID 11742982
